Pathway figure: Bromodomain-containing factor GTE4 regulates Arabidopsis immune response
Paper: Bromodomain-containing factor GTE4 regulates Arabidopsis immune response. Qin Zhou, et al. BMC Biol. 2022;20:256. PMC9655792, F8

Caption: Working model of GTE4 function in regulating pathogen defense. In most circumstances, GTE4 facilitates gene expression, likely through interacting with transcriptional activators. Meanwhile, a small proportion of GTE4 may also interact with transcriptional repressors to suppress gene expression. In the case of pathogen infection, GTE4 maintains high expression of ribosome biogenesis related genes, which play negative roles in defense response due to consumption of energy and resources. Meanwhile, GTE4 reduces JA content by binding and repressing JA biosynthesis gene OPR3. In the absence of GTE4, increased JA content activates PR1 expression through an unknown noncanonical pathway. Together, GTE4 negatively regulates immune response by both promoting plant growth and attenuating JA biosynthesis
